Candidate Homo sapiens genes, from OCR of the figure and alias matching: GOLGA4, IGF1R, APP, SUCLA2, TSHR, EPHB2, MAPK1, MAPK3

Caption: Model of the effects of IGF1R and TSHR antagonists on GO- immunoglobulin (Ig) stimulation of hyaluronan secretion by Graves’ orbital fibroblasts. GO-Igs bind directly to and activate TSHR, stimulating two signaling pathways: IGF1R-independent (dark gray arrow) and IGF1R-dependent (light gray arrows), leading to secretion of hyaluronan. TSHR/IGF1R crosstalk is initiated by binding of GO-Igs to TSHR and requires TSHR and IGF1R to be in close proximity within a signalosome. Synergistic interactions between TSHR and IGF1R occur rapidly at phosphorylation of ERK, demonstrating that crosstalk between TSHR and IGF1R occurs early in the signaling cascade, proximal to the receptors []. β-arrestin 1 (βARR) is essential for GO-Ig stimulation of ERK phosphorylation, and hyaluronan secretion and proximity ligation assays in GOFs demonstrated that β-arrestin 1 physically scaffolds TSHRs and IGF1Rs in a protein complex []. These pathways appear not to involve cAMP, which has been considered a canonical pathway of TSHR in thyrocytes. However, recent evidence has demonstrated β-arrestin-mediated signaling in thyrocytes and osteoblast-like cells also. Some inhibitory IGF1R antibodies (IGF1RAb), such as 1H7 and probably teprotumumab, bind to IGF1Rs and inhibit activation of IGF1R by activated TSHR via crosstalk. TSHR antagonists, including drug-like small molecule inhibitors, anti-TSHR antibodies and cyclic peptides via immune hyposensitization inhibit signaling initiated by GO-Ig activation of TSHR, and thereby totally abolish both pathways of stimulation of hyaluronan secretion. Combination therapy with TSHR and IGF1R antagonists could minimize drug side effects and, therefore, may have therapeutic benefits [].
Paper: Is There Evidence for IGF1R-Stimulating Abs in Graves’ Orbitopathy Pathogenesis?. Christine C. Krieger, et al. Int J Mol Sci. 2020 Sep;21(18):6561. PMC7555308, F5
Pathway figure: The effects of IGF1R and TSHR antagonists on GO- immunoglobulin (Ig) stimulation of hyaluronan secretion by Graves’ orbital fibroblasts
